MNXR105657: Y+LAT2 Utilized transport

Reaction: Na(+) [side 1] + L-homoserine [side 2] + L-serine [side 1] = Na(+) [side 2] + L-homoserine [side 1] + L-serine [side 2]
Mass and charge balanced. Transport between compartments.
Compounds:
- Na(+) (MNXM27; chebi:29101), Na, charge 1, SMILES [Na+]
- L-homoserine (MNXM353; chebi:57476), C4H9NO3, charge 0, SMILES [NH3+][C@@H](CCO)C(=O)[O-]
- L-serine (MNXM737787; chebi:33384), C3H7NO3, charge 0, SMILES [NH3+][C@@H](CO)C(=O)[O-]

The same reaction in each source database:
- BiGG r1730 (Y+LAT2 Utilized transport): Sodium [cytosol] + L-Serine [cytosol] + L-Homoserine [extracellular] = L-Homoserine [cytosol] + Sodium [extracellular] + L-Serine [extracellular]
- VMH r1730: Sodium [extracellular] + L-serine [extracellular] + L-homoserine [cytosol] => Sodium [cytosol] + L-serine [cytosol] + L-homoserine [extracellular]
